MUL1 (mitochondrial E3 ubiquitin protein ligase 1)
Homo sapiens, CollecTRI2

Regulator class: candidate transcription cofactor
Content: signed links from curated resources and from text mining of abstracts (ExTRI2); counts in brackets are statements of an increase or a decrease

Activated targets (39):
- NEDD4 (NEDD4 E3 ubiquitin protein ligase): ExTRI2; PMID 28128446
- IKBKG (inhibitor of nuclear factor kappa B kinase regulatory subunit gamma): ExTRI2; PMID 24586659
- STAT3 (signal transducer and activator of transcription 3): ExTRI2; PMID 37747937, 27820701
- NOS2 (nitric oxide synthase 2): ExTRI2; PMID 25182373
- GSK3B (glycogen synthase kinase 3 beta): ExTRI2; PMID 26572622
- DCTN6 (dynactin subunit 6): ExTRI2; PMID 29741771, 31028655, 31002342
- INO80 (INO80 complex ATPase subunit): ExTRI2; PMID 33658435
- IFNA1 (interferon alpha 1): ExTRI2; PMID 25724417
- COP1 (COP1 E3 ubiquitin ligase): ExTRI2; PMID 21135113, 34670010
- NLRP3 (NLR family pyrin domain containing 3): ExTRI2; PMID 33117724, 30069026
- LMNB1 (lamin B1): ExTRI2; PMID 37542992
- ZEB1 (zinc finger E-box binding homeobox 1): ExTRI2; PMID 33833131, 37253097
- HMGB1 (high mobility group box 1): ExTRI2; PMID 37253097
- RIPK1 (receptor interacting serine/threonine kinase 1): ExTRI2; PMID 26607717
- MAP3K5 (mitogen-activated protein kinase kinase kinase 5): ExTRI2; PMID 31582606
- SGCG (sarcoglycan gamma): ExTRI2; PMID 37967220
- ULK1 (unc-51 like autophagy activating kinase 1): ExTRI2; PMID 26018823, 31234693
- HDAC1 (histone deacetylase 1): ExTRI2; PMID 34585037
- AR (androgen receptor): ExTRI2; PMID 34585037
- SLC7A1 (solute carrier family 7 member 1): ExTRI2; PMID 33209975
- CYP21A2 (cytochrome P450 family 21 subfamily A member 2): ExTRI2; PMID 27406999
- TBK1 (TANK binding kinase 1): ExTRI2 (2 up, 1 down); PMID 27776110, 25526307, 32298923, 34990937
- GSC (goosecoid homeobox): ExTRI2; PMID 27126000
- TRIM63 (tripartite motif containing 63): ExTRI2 (2 up, 0 down); PMID 36584912, 30137654
- ATM (ATM serine/threonine kinase): ExTRI2; PMID 25092319
- FBXO32 (F-box protein 32): ExTRI2 (4 up, 0 down); PMID 36584912, 34621020, 30137654, 22044584
- BECN1 (beclin 1): ExTRI2; PMID 25669656
- HNF4A (hepatocyte nuclear factor 4 alpha): ExTRI2; PMID 15996101
- CTNNB1 (catenin beta 1): ExTRI2; PMID 16778892, 28137882
- SYT17 (synaptotagmin 17): ExTRI2; PMID 24845235
- MTOR (mechanistic target of rapamycin kinase): ExTRI2; PMID 36440598, 19000755
- SOD2 (superoxide dismutase 2): ExTRI2; PMID 30716316
- IL1B (interleukin 1 beta): ExTRI2; PMID 26819317
- EME1 (essential meiotic structure-specific endonuclease 1): ExTRI2; PMID 27354282
- F2R (coagulation factor II thrombin receptor): ExTRI2; PMID 26391660
- MUS81 (MUS81 structure-specific endonuclease subunit): ExTRI2; PMID 27354282
- NLRP1 (NLR family pyrin domain containing 1): ExTRI2; PMID 38168400
- TP53BP1 (tumor protein p53 binding protein 1): ExTRI2 (2 up, 0 down); PMID 24829461, 25916843
- RIGI (RNA sensor RIG-I): ExTRI2 (3 up, 0 down); PMID 37193556, 24466302, 36519174

Repressed targets (130):
- BMAL1 (basic helix-loop-helix ARNT like 1): ExTRI2 (0 up, 3 down); PMID 24728990, 32769176, 32041778
- MAP1S (microtubule associated protein 1S): ExTRI2; PMID 19168853, 18680552
- STK17A (serine/threonine kinase 17a): ExTRI2; PMID 35194034
- BMI1 (BMI1 proto-oncogene, polycomb ring finger): ExTRI2; PMID 34400221
- MFN2 (mitofusin 2): ExTRI2 (0 up, 2 down); PMID 26321632, 37051468
- LATS1 (large tumor suppressor kinase 1): ExTRI2; PMID 21383157, 21212414
- CYP19A1 (cytochrome P450 family 19 subfamily A member 1): ExTRI2; PMID 22427816
- FOXA2 (forkhead box A2): ExTRI2; PMID 37875418
- RHOT2 (ras homolog family member T2): ExTRI2; PMID 28839075
- FLT3 (fms related receptor tyrosine kinase 3): ExTRI2; PMID 25534201
- MAP1B (microtubule associated protein 1B): ExTRI2; PMID 19168853, 18680552
- CAPZA1 (capping actin protein of muscle Z-line subunit alpha 1): ExTRI2 (0 up, 2 down); PMID 34046366, 33777788
- KDM1A (lysine demethylase 1A): ExTRI2; PMID 25018020
- SP100 (SP100 nuclear body protein): ExTRI2; PMID 21632771
- IRS1 (insulin receptor substrate 1): ExTRI2; PMID 21946088, 18498745
- LPIN1 (lipin 1): ExTRI2; PMID 28483528
- FBXW7 (F-box and WD repeat domain containing 7): ExTRI2 (1 up, 2 down); PMID 36672454, 33824312, 36104351, 22120721
- MIEF2 (mitochondrial elongation factor 2): ExTRI2; PMID 26564796, 27932492
- CUL1 (cullin 1): ExTRI2; PMID 37961092
- CCND1 (cyclin D1): ExTRI2; PMID 21946088, 21911473, 17224055
- ERBB3 (erb-b2 receptor tyrosine kinase 3): ExTRI2; PMID 24662824, 18495327
- RASSF5 (Ras association domain family member 5): ExTRI2; PMID 23538446
- CDKN1A (cyclin dependent kinase inhibitor 1A): ExTRI2 (1 up, 2 down); PMID 21628527, 35840806, 36775446, 23845142, 31002342
- RIMS1 (regulating synaptic membrane exocytosis 1): ExTRI2; PMID 17803899
- WNK1 (WNK lysine deficient protein kinase 1): ExTRI2 (0 up, 2 down); PMID 26152401, 35442829
- HIF1A (hypoxia inducible factor 1 subunit alpha): ExTRI2 (0 up, 5 down); PMID 34983922, 32005965, 26084024, 34230460, 37183425, 32987061, 27997827, 22150821 and 1 more
- GOT2 (glutamic-oxaloacetic transaminase 2): ExTRI2; PMID 29916549
- GRIN2B (glutamate ionotropic receptor NMDA type subunit 2B): ExTRI2; PMID 32606037
- RNF168 (ring finger protein 168): ExTRI2; PMID 22405594
- MYLIP (myosin regulatory light chain interacting protein): ExTRI2 (1 up, 1 down); PMID 32072135, 33199761
- DEPTOR (DEP domain containing MTOR interacting protein): ExTRI2 (1 up, 1 down); PMID 31002342, 25622904
- HSPA5 (heat shock protein family A (Hsp70) member 5): ExTRI2 (1 up, 1 down); PMID 29260979
- PPP1R3C (protein phosphatase 1 regulatory subunit 3C): ExTRI2; PMID 19171932
- CDKN1B (cyclin dependent kinase inhibitor 1B): ExTRI2 (0 up, 2 down); PMID 29997117, 17312389, 21533006
- LDLR (low density lipoprotein receptor): ExTRI2 (0 up, 3 down); PMID 26582899, 29903737, 35560019, 20427281, 33199761, 34015522
- CEBPA (CCAAT enhancer binding protein alpha): ExTRI2 (0 up, 2 down); PMID 23762344, 37204112
- MFN1 (mitofusin 1): ExTRI2 (1 up, 2 down); PMID 20103533, 27133438, 23253261
- FAS (Fas cell surface death receptor): ExTRI2; PMID 27573825
- DNM1L (dynamin 1L): ExTRI2; PMID 19407830, 20103533, 27034206
- FBP1 (fructose-bisphosphatase 1): ExTRI2; PMID 33122826
- DIABLO (diablo IAP-binding mitochondrial protein): ExTRI2; PMID 16729033
- OGT (O-linked N-acetylglucosamine (GlcNAc) transferase): ExTRI2; PMID 24788415
- SIRT1 (sirtuin 1): ExTRI2; PMID 33771967
- MYC (MYC proto-oncogene, bHLH transcription factor): ExTRI2 (1 up, 4 down); PMID 27684546, 31155734, 20638938, 25204433, 37183425, 26279298
- FOXF1 (forkhead box F1): ExTRI2; PMID 36480964
- ICAM1 (intercellular adhesion molecule 1): ExTRI2; PMID 12582153, 28148794
- RAD51 (RAD51 recombinase): ExTRI2; PMID 34998818
- LIG4 (DNA ligase 4): ExTRI2; PMID 17459921, 21068234
- MYOD1 (myogenic differentiation 1): ExTRI2; PMID 29236296
- KPNA2 (karyopherin subunit alpha 2): ExTRI2 (0 up, 2 down); PMID 37432596
- ATR (ATR checkpoint kinase): ExTRI2; PMID 29805624
- SMAD7 (SMAD family member 7): ExTRI2; PMID 31059771
- ICOS (inducible T cell costimulator): ExTRI2; PMID 20412057
- SLC7A11 (solute carrier family 7 member 11): ExTRI2; PMID 37831441
- PML (PML nuclear body scaffold): ExTRI2; PMID 21632771, 22689861
- BRCC3 (BRCA1/BRCA2-containing complex subunit 3): ExTRI2; PMID 33107021, 34874278
- SAMHD1 (SAM and HD domain containing deoxynucleoside triphosphate triphosphohydrolase 1): ExTRI2; PMID 31797533, 22776683
- REV1 (REV1 DNA directed polymerase): ExTRI2; PMID 23287467
- SLC3A2 (solute carrier family 3 member 2): ExTRI2; PMID 33077644
- HOXA9 (homeobox A9): ExTRI2; PMID 23207902
- TP73 (tumor protein p73): ExTRI2 (0 up, 2 down); PMID 31974512, 23085759
- NFKBIA (NFKB inhibitor alpha): ExTRI2 (1 up, 1 down); PMID 20638939, 22184009, 31002342, 19180189
- MDM2 (MDM2 proto-oncogene): ExTRI2; PMID 26205489
- RUNX1T1 (RUNX1 partner transcriptional co-repressor 1): ExTRI2; PMID 28536267
- UBE2L3 (ubiquitin conjugating enzyme E2 L3): ExTRI2; PMID 37961092
- SOX9 (SRY-box transcription factor 9): ExTRI2 (0 up, 2 down); PMID 35840806, 36775446
- BRMS1 (BRMS1 transcriptional repressor and anoikis regulator): ExTRI2; PMID 22085717
- SYP (synaptophysin): ExTRI2 (0 up, 2 down); PMID 25755825
- FCER1A (Fc epsilon receptor Ia): ExTRI2; PMID 22645315
- PPARG (peroxisome proliferator activated receptor gamma): ExTRI2; PMID 23549616
- SPDYA (speedy/RINGO cell cycle regulator family member A): ExTRI2; PMID 36443440
- C1QBP (complement C1q binding protein): ExTRI2; PMID 33964139
- PRKDC (protein kinase, DNA-activated, catalytic subunit): ExTRI2; PMID 34400221
- MCL1 (MCL1 apoptosis regulator, BCL2 family member): ExTRI2 (1 up, 1 down); PMID 27932492, 32378766, 25642772
- VLDLR (very low density lipoprotein receptor): ExTRI2; PMID 20427281
- IFNB1 (interferon beta 1): ExTRI2 (1 up, 2 down); PMID 22745133, 18641315, 23399697
- SIVA1 (SIVA1 apoptosis inducing factor): ExTRI2; PMID 32250340
- WNK4 (WNK lysine deficient protein kinase 4): ExTRI2; PMID 26152401
- KMT2D (lysine methyltransferase 2D): ExTRI2; PMID 30230575
- CDKN2A (cyclin dependent kinase inhibitor 2A): ExTRI2 (1 up, 1 down); PMID 28074012
- RUNX1 (RUNX family transcription factor 1): ExTRI2; PMID 28536267, 19524548
- NOTCH1 (notch receptor 1): ExTRI2 (0 up, 3 down); PMID 30510140, 32792479, 20638938, 33034027, 29662198
- LRP8 (LDL receptor related protein 8): ExTRI2; PMID 28891791, 20427281
- GMNN (geminin DNA replication inhibitor): ExTRI2; PMID 21098278
- ACE2 (angiotensin converting enzyme 2): ExTRI2; PMID 33511555
- BRCA1 (BRCA1 DNA repair associated): ExTRI2 (1 up, 1 down); PMID 18243530, 25916843
- CYP2E1 (cytochrome P450 family 2 subfamily E member 1): ExTRI2 (1 up, 1 down); PMID 27406999, 33255949
- TP53 (tumor protein p53): ExTRI2 (1 up, 12 down); PMID 22388350, 17936560, 31921839, 33948573, 25117711, 22666487, 31235254, 21068234 and 16 more
- AKT1 (AKT serine/threonine kinase 1): ExTRI2 (3 up, 5 down); PMID 22410793, 30816444, 26450902, 26203915, 27955654, 32164484
- CD274 (CD274 molecule): ExTRI2 (1 up, 1 down); PMID 36344734, 34183449, 35836797
- PKD2 (polycystin 2, transient receptor potential cation channel): ExTRI2; PMID 17636028
- PTEN (phosphatase and tensin homolog): ExTRI2 (0 up, 3 down); PMID 28666866, 26276352, 36037365, 29271375
- TYK2 (tyrosine kinase 2): ExTRI2; PMID 24833526
- GFAP (glial fibrillary acidic protein): ExTRI2; PMID 26025376
- ABCG5 (ATP binding cassette subfamily G member 5): ExTRI2; PMID 24584735
- XPO1 (exportin 1): ExTRI2; PMID 36731340
- SETX (senataxin): ExTRI2; PMID 34526504
- NFE2L2 (NFE2 like bZIP transcription factor 2): ExTRI2; PMID 31490085
- DNMT1 (DNA methyltransferase 1): ExTRI2; PMID 25358258, 37206360
- JUN (Jun proto-oncogene, AP-1 transcription factor subunit): ExTRI2 (0 up, 2 down); PMID 16901904, 23933908, 22848434, 20638938
- FOXP3 (forkhead box P3): ExTRI2; PMID 18278048, 32499641
- STMN1 (stathmin 1): ExTRI2; PMID 26317901
- FGF21 (fibroblast growth factor 21): ExTRI2; PMID 37962001
- ATF4 (activating transcription factor 4): ExTRI2; PMID 18052253
- PPARGC1A (PPARG coactivator 1 alpha): ExTRI2 (1 up, 1 down); PMID 25204433, 18198341
- YAP1 (Yes1 associated transcriptional regulator): ExTRI2 (1 up, 1 down); PMID 36326820, 29416926
- KCNN4 (potassium calcium-activated channel subfamily N member 4): ExTRI2; PMID 22645315
- VEGFA (vascular endothelial growth factor A): ExTRI2 (0 up, 2 down); PMID 36043683, 16230378, 18056035
- HES1 (hes family bHLH transcription factor 1): ExTRI2; PMID 29070679
- ATOH1 (atonal bHLH transcription factor 1): ExTRI2; PMID 27542412
- HFE (homeostatic iron regulator): ExTRI2; PMID 20805500
- AKAP1 (A-kinase anchoring protein 1): ExTRI2; PMID 27136357
- SMAD6 (SMAD family member 6): ExTRI2; PMID 25762727
- ITGA3 (integrin subunit alpha 3): ExTRI2; PMID 21068234
- STK3 (serine/threonine kinase 3): ExTRI2; PMID 36044955
- NOS3 (nitric oxide synthase 3): ExTRI2 (1 up, 1 down); PMID 26203915, 33964139
- ENG (endoglin): ExTRI2; PMID 35281255
- EPO (erythropoietin): ExTRI2; PMID 16230378
- SLFN11 (schlafen family member 11): ExTRI2 (0 up, 2 down); PMID 35105802
- PINK1 (PTEN induced kinase 1): ExTRI2 (2 up, 1 down); PMID 26047467, 32001742
- PTTG1 (PTTG1 regulator of sister chromatid separation, securin): ExTRI2; PMID 18460583
- RNF8 (ring finger protein 8): ExTRI2; PMID 22405594
- NFE2L1 (NFE2 like bZIP transcription factor 1): ExTRI2; PMID 20932482
- CCN2 (cellular communication network factor 2): ExTRI2; PMID 29100790
- STAR (steroidogenic acute regulatory protein): ExTRI2; PMID 22427816
- MAPK14 (mitogen-activated protein kinase 14): ExTRI2; PMID 26244698, 21968191
- IKZF3 (IKAROS family zinc finger 3): ExTRI2 (0 up, 2 down); PMID 38165043, 33186626
- IGF1R (insulin like growth factor 1 receptor): ExTRI2; PMID 32841331
- AKT2 (AKT serine/threonine kinase 2): ExTRI2; PMID 32184272
- TNF (tumor necrosis factor): ExTRI2; PMID 16230378

Targets with no sign in the literature, given a positive sign by the database's default rules (129):
- ABCA1 (ATP binding cassette subfamily A member 1): ExTRI2; PMID 29306077
- ABCB1 (ATP binding cassette subfamily B member 1): ExTRI2; PMID 34572328
- ABCD3 (ATP binding cassette subfamily D member 3): ExTRI2; PMID 37962001
- ABCG1 (ATP binding cassette subfamily G member 1): ExTRI2; PMID 29306077
- ACAT1 (acetyl-CoA acetyltransferase 1): ExTRI2; PMID 36920305
- AGFG1 (ArfGAP with FG repeats 1): ExTRI2; PMID 26424145
- APOBEC3F (apolipoprotein B mRNA editing enzyme catalytic subunit 3F): ExTRI2; PMID 16014920
- AURKB (aurora kinase B): ExTRI2; PMID 35397714
- BCR (BCR activator of RhoGEF and GTPase): ExTRI2; PMID 24440645
- CASP9 (caspase 9): ExTRI2; PMID 31329620
- CCNB2 (cyclin B2): ExTRI2; PMID 21819345
- CCNE1 (cyclin E1): ExTRI2; PMID 33731859, 33290867
- CD22 (CD22 molecule): ExTRI2; PMID 32341059
- CD40LG (CD40 ligand): ExTRI2; PMID 18641297
- CD86 (CD86 molecule): ExTRI2; PMID 12582153
- CDK4 (cyclin dependent kinase 4): ExTRI2; PMID 28992327
- CDKN3 (cyclin dependent kinase inhibitor 3): ExTRI2; PMID 21533006
- CDT1 (chromatin licensing and DNA replication factor 1): ExTRI2; PMID 21628527, 23845142
- CEBPB (CCAAT enhancer binding protein beta): ExTRI2; PMID 36191790
- CHEK1 (checkpoint kinase 1): ExTRI2; PMID 31713291
- CLEC9A (C-type lectin domain containing 9A): ExTRI2; PMID 33264090
- CLSPN (claspin): ExTRI2; PMID 31362447
- CRBN (cereblon): ExTRI2; PMID 27468689, 32403132, 34583995, 34680233, 33478191, 36439455, 34764413, 34978798 and 2 more
- CREB3L3 (cAMP responsive element binding protein 3 like 3): ExTRI2; PMID 33592335
- CTNND1 (catenin delta 1): ExTRI2; PMID 37209565
- DCAF1 (DDB1 and CUL4 associated factor 1): ExTRI2; PMID 28416635
- DDB2 (damage specific DNA binding protein 2): ExTRI2; PMID 23845142
- DLG4 (discs large MAGUK scaffold protein 4): ExTRI2; PMID 25751059
- DLX3 (distal-less homeobox 3): ExTRI2; PMID 35220830
- DTL (denticleless E3 ubiquitin protein ligase adapter): ExTRI2; PMID 23478445
- EGFR (epidermal growth factor receptor): ExTRI2; PMID 32017279
- EIF3F (eukaryotic translation initiation factor 3 subunit F): ExTRI2; PMID 23769948
- ESR1 (estrogen receptor 1): ExTRI2; PMID 34083547
- FBXL19 (F-box and leucine rich repeat protein 19): ExTRI2; PMID 33053230
- FBXL5 (F-box and leucine rich repeat protein 5): ExTRI2; PMID 31229404
- FBXO2 (F-box protein 2): ExTRI2; PMID 36609445
- FEN1 (flap structure-specific endonuclease 1): ExTRI2; PMID 27573245
- FLNA (filamin A): ExTRI2; PMID 29374072, 26537633
- FOS (Fos proto-oncogene, AP-1 transcription factor subunit): ExTRI2; PMID 17018293
- FUNDC1 (FUN14 domain containing 1): ExTRI2; PMID 28486049
- GAN (gigaxonin): ExTRI2; PMID 19168853, 21486449
- GLMN (glomulin): ExTRI2; PMID 25246571
- GORASP1 (golgi reassembly stacking protein 1): ExTRI2; PMID 21946088
- GPR37 (G protein-coupled receptor 37): ExTRI2; PMID 18241051
- GPX4 (glutathione peroxidase 4): ExTRI2; PMID 37188685
- HGS (hepatocyte growth factor-regulated tyrosine kinase substrate): ExTRI2; PMID 16084064
- HOXB4 (homeobox B4): ExTRI2; PMID 23207902
- IFI27 (interferon alpha inducible protein 27): ExTRI2; PMID 21533006
- IGF2BP3 (insulin like growth factor 2 mRNA binding protein 3): ExTRI2; PMID 37877353
- IKBKE (inhibitor of nuclear factor kappa B kinase subunit epsilon): ExTRI2; PMID 32298923
- IKZF1 (IKAROS family zinc finger 1): ExTRI2; PMID 38165043
- IL17RB (interleukin 17 receptor B): ExTRI2; PMID 28416635
- IMMT (inner membrane mitochondrial protein): ExTRI2; PMID 37679468
- JAK2 (Janus kinase 2): ExTRI2; PMID 21685897
- KCTD13 (potassium channel tetramerization domain containing 13): ExTRI2; PMID 37142655
- KDM5B (lysine demethylase 5B): ExTRI2; PMID 23970103
- LEF1 (lymphoid enhancer binding factor 1): ExTRI2; PMID 24394665
- LRSAM1 (leucine rich repeat and sterile alpha motif containing 1): ExTRI2; PMID 30996334
- LZTR1 (leucine zipper like post translational regulator 1): ExTRI2; PMID 37626065
- MAOA (monoamine oxidase A): ExTRI2; PMID 23926250
- MAP3K1 (mitogen-activated protein kinase kinase kinase 1): ExTRI2; PMID 15684388
- MC2R (melanocortin 2 receptor): ExTRI2; PMID 21862608
- MCM10 (minichromosome maintenance 10 replication initiation factor): ExTRI2; PMID 26032416
- MED20 (mediator complex subunit 20): ExTRI2; PMID 34233190
- MET (MET proto-oncogene, receptor tyrosine kinase): ExTRI2; PMID 22629406
- MMS19 (MMS19 cytosolic iron-sulfur assembly component): ExTRI2; PMID 29225034
- MUSK (muscle associated receptor tyrosine kinase): ExTRI2; PMID 17576800
- NDRG2 (NDRG family member 2): ExTRI2; PMID 25701873
- NPR1 (natriuretic peptide receptor 1): ExTRI2; PMID 24840293
- PARD6A (par-6 family cell polarity regulator alpha): ExTRI2; PMID 18343818
- PARP1 (poly(ADP-ribose) polymerase 1): ExTRI2; PMID 34555594
- PCDH10 (protocadherin 10): ExTRI2; PMID 37147733
- PCK1 (phosphoenolpyruvate carboxykinase 1): ExTRI2; PMID 30552140
- PCSK9 (proprotein convertase subtilisin/kexin type 9): ExTRI2; PMID 23085658
- PDCD1 (programmed cell death 1): ExTRI2; PMID 36104103
- PDHA1 (pyruvate dehydrogenase E1 subunit alpha 1): ExTRI2; PMID 36920305
- PECAM1 (platelet and endothelial cell adhesion molecule 1): ExTRI2; PMID 31489637
- PELI1 (pellino E3 ubiquitin protein ligase 1): ExTRI2; PMID 38150964
- PELI3 (pellino E3 ubiquitin protein ligase family member 3): ExTRI2; PMID 25483963
- PLIN2 (perilipin 2): ExTRI2; PMID 20504295
- PMAIP1 (phorbol-12-myristate-13-acetate-induced protein 1): ExTRI2; PMID 32913203
- PNPLA2 (patatin like domain 2, triacylglycerol lipase): ExTRI2; PMID 38100045, 30926171
- POLB (DNA polymerase beta): ExTRI2; PMID 18313379, 25076968
- POMC (proopiomelanocortin): ExTRI2; PMID 37421621
- PPARA (peroxisome proliferator activated receptor alpha): ExTRI2; PMID 33592335
- PRNP (prion protein (Kanno blood group)): ExTRI2; PMID 26740554
- RAC1 (Rac family small GTPase 1): ExTRI2; PMID 24614889, 26424145, 22790203
- RAF1 (Raf-1 proto-oncogene, serine/threonine kinase): ExTRI2; PMID 36635269
- RDX (radixin): ExTRI2; PMID 34561426
- REXO1 (RNA exonuclease 1 homolog): ExTRI2; PMID 36638890, 31737626
- RHOA (ras homolog family member A): ExTRI2; PMID 32887692
- RMND5A (required for meiotic nuclear division 5 homolog A): ExTRI2; PMID 29538313
- RNF20 (ring finger protein 20): ExTRI2; PMID 37842335
- ROR1 (ROR family WNT receptor 1): ExTRI2; PMID 29849118
- RUNX2 (RUNX family transcription factor 2): ExTRI2; PMID 18083927
- SCN5A (sodium voltage-gated channel alpha subunit 5): ExTRI2; PMID 37259226
- SCNN1A (sodium channel epithelial 1 subunit alpha): ExTRI2; PMID 23348737
- SH3BP2 (SH3 domain binding protein 2): ExTRI2; PMID 22153076
- SHC1 (SHC adaptor protein 1): ExTRI2; PMID 35042950
- SKI (SKI proto-oncogene): ExTRI2; PMID 34740826
- SKP1 (S-phase kinase associated protein 1): ExTRI2; PMID 19687007, 36592647
- SKP2 (S-phase kinase associated protein 2): ExTRI2; PMID 37214958, 30542118
- SLC12A3 (solute carrier family 12 member 3): ExTRI2; PMID 36160843
- SLC6A4 (solute carrier family 6 member 4): ExTRI2; PMID 33243462
- SMAD3 (SMAD family member 3): ExTRI2; PMID 24613385
- SNAI1 (snail family transcriptional repressor 1): ExTRI2; PMID 21727196
- SNCA (synuclein alpha): ExTRI2; PMID 12930822
- SNCAIP (synuclein alpha interacting protein): ExTRI2; PMID 12930822
- SNX9 (sorting nexin 9): ExTRI2; PMID 20491914
- SPHK1 (sphingosine kinase 1): ExTRI2; PMID 31652307
- SRC (SRC proto-oncogene, non-receptor tyrosine kinase): ExTRI2; PMID 17936276
- STAT1 (signal transducer and activator of transcription 1): ExTRI2; PMID 31171760
- SYVN1 (synoviolin 1): ExTRI2; PMID 18664523
- TBCB (tubulin folding cofactor B): ExTRI2; PMID 19168853
- TFRC (transferrin receptor): ExTRI2; PMID 35613689
- TRAF6 (TNF receptor associated factor 6): ExTRI2; PMID 32267572
- TRIM5 (tripartite motif containing 5): ExTRI2; PMID 18312418
- TRIM55 (tripartite motif containing 55): ExTRI2; PMID 26452100
- TRIM71 (tripartite motif containing 71): ExTRI2; PMID 19898466
- TUBA3D (tubulin alpha 3d): ExTRI2; PMID 23233672
- UCKL1 (uridine-cytidine kinase 1 like 1): ExTRI2; PMID 32083188
- UTRN (utrophin): ExTRI2; PMID 37051468
- VHL (von Hippel-Lindau tumor suppressor): ExTRI2; PMID 28036256
- WWOX (WW domain containing oxidoreductase): ExTRI2; PMID 24550385
- XPC (XPC complex subunit, DNA damage recognition and repair factor): ExTRI2; PMID 23845142
- XRCC1 (X-ray repair cross complementing 1): ExTRI2; PMID 18313379
- YBX1 (Y-box binding protein 1): ExTRI2; PMID 16797541
- ZBTB3 (zinc finger and BTB domain containing 3): ExTRI2; PMID 31911863
- ZNRF3 (zinc and ring finger 3): ExTRI2; PMID 29497989
